Organism: Homo sapiens
Assembly: Heterodimer

Components:
FOSL2 (Fos-related antigen 2, UniProt P15408), 1 copy
ATF3 (Cyclic AMP-dependent transcription factor ATF-3, UniProt P18847), 1 copy

Evidence: physical interaction evidence used in manual assertion (ECO:0000353); intact:EBI-10892068
References: PMID 32922364, PMID 28186491, PMID 23661758

Complex: bZIP transcription factor complex, ATF3-FOSL2
Complex Portal accession: CPX-6479

Transcription factor complex which binds to a specific DNA consensus sequence to regulate transcription. The DNA recognition sequence depends on the composition of the bZIP dimer with the complex either binding to the preferred region of one of the partners or to a novel bZIP cognate site.

Properties: Dimerization is mediated by the basic leucine-zipper (bZIP) 60-80 amino acid domain, consisting of a highly conserved DNA binding basic region and a more diversified leucine zipper dimerization region. The latter domain adopts an alpha helical structure where leucine, or leucine-like, side chains line up on the same side of the helix and interact with the alpha helix of the leucine zipper of the other family member to enable dimer formation. DNA binding specificity appears to be linked to low-affinity binding sites which guide transcription factors to their cognate target sites.

Gene Ontology: RNA polymerase II transcription regulatory region sequence-specific DNA binding (GO:0000977); RNA polymerase II transcription regulator complex (GO:0090575); nucleus (GO:0005634); DNA-binding transcription factor activity, RNA polymerase II-specific (GO:0000981); regulation of transcription by RNA polymerase II (GO:0006357)